Regulon: NadR regulon
Species: Serratia proteamaculans 568
Database: RegPrecise 3
Biological process: NAD biosynthesis
Effector: NAD
Regulator family: NadR
Regulator locus tag: Spro_0668
Regulog: NadR - Enterobacteriales
Regulator type: Transcription factor
Regulation mode: repressor
Size: 4 genes in 3 operons
Method: comparative genomics reconstruction; positions are relative to the first gene's start codon

Regulated operons:
- nadA-pnuC. Sites: TTTTTAATGAATTAAACA at -154 (score 5.3); TGTTTAGTATATAAAACG at -82 (score 6.4). Genes: nadA (Spro_1282): Quinolinate synthetase (EC 4.1.99.-); pnuC (Spro_1283): Ribosyl nicotinamide transporter, PnuC-like.
- pncB. Site: TGTTTAAAATAATTAACA at -249 (score 5.3). Genes: pncB (Spro_1732): Nicotinate phosphoribosyltransferase (EC 2.4.2.11).
- nadR. Site: TGTTTAGCATATTAAACG at -26 (score 6.3). Genes: nadR (Spro_0668): NadR transcriptional regulator / Nicotinamide-nucleotide adenylyltransferase, NadR family (EC 2.7.7.1) / Ribosylnicotinamide kinase (EC 2.7.1.22).
